Curated chemical-gene interactions, Comparative Toxicogenomics Database
Organism: organism not stated

Interactions in context:
- the compound inhibits the reaction [XDH protein alternative form results in increased chemical synthesis of Uric Acid] (PMID 19231354)
- the compound inhibits the reaction [XDH protein alternative form results in increased reduction of bis(2,9-dimethyl-1,10-phenanthroline)copper(II)] (PMID 19231354)

Compound: 3-coumaric acid (MeSH C043332)
